Reaction class: C1b-C1c:*-O2a:C2b+C2b-C2b+C2b
KEGG reaction class RC01456 (atom-type changes at the reaction centre, the different atoms and the matched atoms)

Substrate-product pairs:
* Linoleate / (9Z,12Z)-(11S)-11-Hydroperoxyoctadeca-9,12-dienoic acid

Reactions:
* Linoleate + Oxygen <=> (9Z,12Z)-(11S)-11-Hydroperoxyoctadeca-9,12-dienoic acid (R05718)

Pathways:
* Linoleic acid metabolism (rn00591)

Orthologs:
* linoleate 11-lipoxygenase [EC:1.13.11.45] (K21794)
